A drug

Properties:
  Formula: C43H51N3O11
  Exact mass: 785.3524
  Mol weight: 785.88

Efficacy:
  Antibacterial, Antihyperammonemic

Diseases:
  Hepatic encephalopathy

Targets:
  DNA-directed RNA polymerase subunit beta

Pathways of the targets:
  RNA polymerase (ko03020)

Metabolism:
  Enzyme: CYP3A4
  Transporter: ABCB1, SLCO1A2, SLCO1B1, SLCO1B3

Interactions:
  CYP induction: CYP3A4
  Transporter inhibition: ABCB1, SLCO1A2, SLCO1B1, SLCO1B3

Class:
  Antibacterial
  DG01966  Antitubercular
  DG01598  Rifamycin antibiotic
  Metabolizing enzyme substrate
  DG01633  CYP3A/CYP3A4 substrate
  DG02913  CYP3A4 substrate
  Metabolizing enzyme inducer
  DG02853  CYP3A/CYP3A4 inducer
  DG01635  CYP3A4 inducer
  Transporter substrate
  DG01665  ABCB1 substrate
  DG02857  SLCO1A2 substrate
  DG02856  SLCO1B1 substrate
  DG02932  SLCO1B3 substrate
  Transporter inhibitor
  DG01622  ABCB1 inhibitor
  DG03008  SLCO1A2 inhibitor
  DG02865  SLCO1B1 inhibitor
  DG02907  SLCO1B3 inhibitor

The drug described above: Rifaximin (JAN/USAN/INN)
KEGG drug D02554
Also called: Xifaxan (TN)

Classification:
  Anatomical Therapeutic Chemical (ATC) classification > A ALIMENTARY TRACT AND METABOLISM > A07 ANTIDIARRHEALS, INTESTINAL ANTIINFLAMMATORY/ANTIINFECTIVE AGENTS > A07A INTESTINAL ANTIINFECTIVES > A07AA Antibiotics > A07AA11 Rifaximin
  Anatomical Therapeutic Chemical (ATC) classification > D DERMATOLOGICALS > D06 ANTIBIOTICS AND CHEMOTHERAPEUTICS FOR DERMATOLOGICAL USE > D06A ANTIBIOTICS FOR TOPICAL USE > D06AX Other antibiotics for topical use > D06AX11 Rifaximin
  USP drug classification > Antibacterials > Antibacterials, Other > Rifaximin
  USP drug classification > Gastrointestinal Agents > Anti-diarrheal Agents > Rifaximin
  USP drug classification > Gastrointestinal Agents > Gastrointestinal Agents, Other > Rifaximin
  Therapeutic category of drugs in Japan > 6  Agents against pathologic organisms and parasites > 61  Antibiotics > 619  Miscellaneous > 6199  Miscellaneous
  Drug groups > Antibacterial > DG01966  Antitubercular > DG01598  Rifamycin antibiotic
  Drug groups > Metabolizing enzyme substrate > DG01633  CYP3A/CYP3A4 substrate > DG02913  CYP3A4 substrate
  Drug groups > Metabolizing enzyme inducer > DG02853  CYP3A/CYP3A4 inducer > DG01635  CYP3A4 inducer
  Drug groups > Transporter substrate > DG01665  ABCB1 substrate
  Drug groups > Transporter substrate > DG02857  SLCO1A2 substrate
  Drug groups > Transporter substrate > DG02856  SLCO1B1 substrate
  Drug groups > Transporter substrate > DG02932  SLCO1B3 substrate
  Drug groups > Transporter inhibitor > DG01622  ABCB1 inhibitor
  Drug groups > Transporter inhibitor > DG03008  SLCO1A2 inhibitor
  Drug groups > Transporter inhibitor > DG02865  SLCO1B1 inhibitor
  Drug groups > Transporter inhibitor > DG02907  SLCO1B3 inhibitor
  Antimicrobials > Antibacterials > Nucleic acid synthesis inhibitor > Rifamycin
  New drug approvals in the USA [br08319.html] > New molecular entities and new therapeutic biological products
  New drug approvals in Japan [br08318.html] > Drugs with new active ingredients
  New drug approvals in the USA, Europe and Japan [br08328.html] > Approval dates by FDA, EMA and PMDA
  Drug metabolizing enzymes and transporters [br08309.html] > Drug metabolizing enzymes
  Drug metabolizing enzymes and transporters [br08309.html] > Drug transporters

Comment:
  Rifamycin derivative
  Therapeutic category: 6199
  ATC code: A07AA11 D06AX11
  Product: D02554<JP/US>

Cross-references:
  CAS: 80621-81-4
  PubChem: 17396725
  ChEBI: 75246
  PDB-CCD: RXM[PDBj]
  LigandBox: D02554
  NIKKAJI: J171.233K
